Reaction: methylmalonate [side 1] = methylmalonate [side 2]
Mass and charge balanced. Transport between compartments.
Compounds:
- methylmalonate (MNXM1572; chebi:17453), C4H4O4, charge -2, SMILES CC(C(=O)[O-])C(=O)[O-]

The same reaction in each source database:
- BiGG: Methylmalonate [model boundary] = Methylmalonate [extracellular]
- BiGG: Methylmalonate [cytosol] = Methylmalonate [mitochondrion]
- ModelSEED: Methylmalonate [inside] = Methylmalonate [outside]
- VMH: Methylmalonate [mitochondrion] => Methylmalonate [cytosol]

Names: Exchange of Methylmalonate; Transport of Methylmalonate, Mitochondrial; TR_met201_c_r; TR_met201_c_v

Source identifiers: BiGG EX_HC00900_e, BiGG MMALtm, ModelSEED rxn32445, ModelSEED rxn32464, VMH MMALtm
MetaNetX MNXR180164
